NUMB-ITCH
Signalling relations curated in SPIKE. Organism: Homo sapiens.
E3 ubiqitine ligase complex

Complex with members: NUMB, ITCH
Downstream: NUMB-ITCH inhibits (-) GLI1 by ubiquitination [Di Marcotullio 2006, PMID 17115028]